# von Willebrand factor A domain-containing protein 2
KEGG ortholog K24508
Symbol: VWA2

Functional classification
* KEGG Orthology (KO) > Brite Hierarchies > Protein families: signaling and cellular processes > Domain-containing proteins not elsewhere classified
* Domain-containing proteins not elsewhere classified > Von Willebrand domain-containing proteins > VWA domain-containing proteins

Genes in model organisms
* Homo sapiens (human): VWA2
* Mus musculus (house mouse): Vwa2
* Rattus norvegicus (rat): Vwa2
* Danio rerio (zebrafish): vwa2

References
* Sengle G et al. Identification and characterization of AMACO, a new member of the von Willebrand factor A-like domain protein superfamily with a regulated expression in the kidney. J Biol Chem 278:50240-9 (2003) doi:10.1074/jbc.M307794200
